Signalling to ERKs

Organism: Homo sapiens
Source: Reactome R-HSA-187687

Part of: Signaling by NTRK1 (TRKA)
Sub-pathways:
- Signalling to RAS
- Prolonged ERK activation events
- Signalling to p38 via RIT and RIN

Neurotrophins utilize multiple pathways to activate ERKs (ERK1 and ERK2), a subgroup of the large MAP kinase (MAPK) family, from the plasma membrane. The major signalling pathways to ERKs are via RAS, ocurring from caveolae in the plasma membrane or from clathrin-coated vesicles, and via RAP1, taking place in early endosomes. Whereas RAS activation by NGF is transient, RAP1 activation by NGF is sustained for hours.
PMID: 10508738

Participating genes (sub-pathways included) (34): BRAF, CRK, CRKL, FRS2, GRB2, HRAS, KIDINS220, KRAS, MAP2K1, MAP2K2, MAPK1, MAPK11, MAPK12, MAPK13, MAPK14, MAPK3, MAPKAPK2, MAPKAPK3, NGF, NRAS, NTRK1, RALA, RALB, RALGDS, RAP1A, RAPGEF1, RIT1, RIT2, SHC1, SHC2, SHC3, SOS1, SRC, YWHAB